isopentenyl diphosphate + (2E,6E)-farnesyl diphosphate = (2Z,6E,10E)-geranylgeranyl diphosphate + diphosphate
Rhea reaction RHEA:31279

Participants:
- isopentenyl diphosphate [isopentenyl diphosphate(3−)]: CHEBI:128769; formula C5H9O7P2, charge -3; SMILES C=C(C)CCOP(=O)([O-])OP(=O)([O-])[O-]
- (2E,6E)-farnesyl diphosphate [2-trans,6-trans-farnesyl diphosphate(3−)]: CHEBI:175763; formula C15H25O7P2, charge -3; SMILES CC(C)=CCC/C(C)=C/CC/C(C)=C/COP(=O)([O-])OP(=O)([O-])[O-]
- (2Z,6E,10E)-geranylgeranyl diphosphate [2-cis,6-trans,10-trans-geranylgeranyl diphosphate(3−)]: CHEBI:62639; formula C20H33O7P2, charge -3; SMILES CC(C)=CCC/C(C)=C/CC/C(C)=C/CC/C(C)=C\COP(=O)([O-])OP(=O)([O-])[O-]
- diphosphate [diphosphate(3−)]: CHEBI:33019; formula HO7P2, charge -3; SMILES O=P([O-])([O-])OP(=O)([O-])O
Reaction SMILES (left to right): C=C(C)CCOP(=O)([O-])OP(=O)([O-])[O-].CC(C)=CCC/C(C)=C/CC/C(C)=C/COP(=O)([O-])OP(=O)([O-])[O-]>>CC(C)=CCC/C(C)=C/CC/C(C)=C/CC/C(C)=C\COP(=O)([O-])OP(=O)([O-])[O-].O=P([O-])([O-])OP(=O)([O-])O
Status: approved, chemically balanced.
Cross-references: KEGG R05555
